Riox1 (MGI:MGI:1919202)
Organism: Mus musculus
Type: Gene Ontology causal activity model

Annotated activities:
- Riox1 has RNA binding [sequence similarity: PMID 14742713]
- Riox1 acts causally upstream of or within ribosome biogenesis [author statement supported by traceable reference: PMID 14742713]
- Riox1 acts causally upstream of or within chromatin remodeling [author statement supported by traceable reference: PMID 14742713]
Other statements:
- Riox1 (located in nucleolus) [direct assay: PMID 14742713]
- Riox1 (part of preribosome) [sequence similarity: PMID 14742713]